Pathway figure: Main EPO signaling pathways
Paper: Erythropoietin for the Treatment of Subarachnoid Hemorrhage: A Feasible Ingredient for a Successful Medical Recipe. Giovanni Grasso, et al. Mol Med. 2015;21(1):979-987. PMC4818256, F1
Automatic matches of the figure's words to Homo sapiens gene names (unchecked): NOS3, SGCB, DYM, ARHGEF12, GSTM1

Caption: Main EPO signaling pathways. Following the EPO binding with the complex EPO receptor (EPOR) and β common receptor (βCR), Janus tyrosine kinase 2 (JAK2) is activated. At this time, a secondary signaling pathway involves mitogen-activated protein kinase (MAPK), phosphatidylinositol 3-kinase (PI3K) and nuclear factor-κB (NF-κB). Signal transduction and activator of transcription 5 (STAT5) can also be triggered. These processes allow an increase in antiapoptotic proteins of the B-cell leukemia/lymphoma (BCL) family. Some of the pathways act directly, while others indirectly by inhibiting the activity of a group of enzymes called caspases. These are key mediators of apoptosis and are responsible for the degradation of antiapoptotic proteins. EPO also inhibits glycogen synthase kinase 3β (GSK3β), which, in turn, prevents the mitochondrial permeability transition pore, a key factor of cell death, through caspase activation. Finally, EPO modulates the activity of calcium channels through phospholipase C (PLC), thus reducing the release of excitatory neurotransmitters and increasing the production of nitric oxide (NO). Moreover, recent studies reported that EPO promotes neovascularization through an Akt-dependent activation of eNOS in endothelial progenitor cells. The recognized ability of EPO to activate protein kinase B (Akt) and subsequent phosphorylation of eNOS in endothelial cells suggests that increased formation of NO could be an important mechanism underlying the therapeutic effect of EPO.
